Curated chemical-gene interactions, Comparative Toxicogenomics Database
Organism: Homo sapiens

The compound results in increased expression of mRNA:
- CYP2A6, CYP2B6, CYP3A4 (PMID 22310298)

The compound results in increased activity of protein:
- CYP2B6 (PMID 22310298)

The compound results in decreased activity of protein:
- CYP2E1 (PMID 22634058)

Interactions in context:
- the compound inhibits the reaction [CYP2E1 protein results in increased hydroxylation of Chlorzoxazone] (PMID 22634058)

Compound: chlorfluazuron (MeSH C057223)
